cobra venom factor
Canis lupus familiaris, Comparative Toxicogenomics Database, MeSH C016310

Effects on cell and tissue processes:
- cobra venom factor results in decreased cell chemotaxis, in Coronary Vessels (PMID 303050)
- cobra venom factor results in decreased neutrophil extravasation, in Coronary Vessels (PMID 303050)
